MNXR154949: Transport of 2-Methoxyestrone, Extracellular

Reaction: H(+) (MNXM1) [side 1] + ADP (MNXM40333) [side 1] + 2-methoxyestrone (MNXM4971) [side 2] + phosphate (MNXM9) [side 1] = ATP (MNXM3) [side 1] + 2-methoxyestrone (MNXM4971) [side 1] + H2O (WATER) [side 1]
Mass and charge balanced. Transport between compartments.
Compounds:
- H(+) (MNXM1; mnx:PROTON), H, charge 1, SMILES [H+]
- ADP (MNXM40333; chebi:456216), C10H12N5O10P2, charge -3, SMILES NC1=NC=NC2=C1N=CN2[C@@H]1O[C@H](COP(=O)([O-])OP(=O)([O-])[O-])[C@@H](O)[C@H]1O
- 2-methoxyestrone (MNXM4971; chebi:1189), C19H24O3, charge 0, SMILES COC1=CC2=C(C=C1O)CC[C@@H]1[C@@H]2CC[C@]2(C)C(=O)CC[C@@H]12
- phosphate (MNXM9; chebi:43474), HO4P, charge -2, SMILES [H]OP(=O)([O-])[O-]
- ATP (MNXM3; chebi:30616), C10H12N5O13P3, charge -4, SMILES NC1=NC=NC2=C1N=CN2[C@@H]1O[C@H](COP(=O)([O-])OP(=O)([O-])OP(=O)([O-])[O-])[C@@H](O)[C@H]1O
- H2O (WATER; mnx:WATER), H2O, charge 0, SMILES [H]O[H]

The same reaction in each source database:
- BiGG C05299te (Transport of 2-Methoxyestrone, Extracellular): ADP C10H12N5O10P2 [cytosol] + H+ [cytosol] + Phosphate [cytosol] + 2-Methoxyestrone [extracellular] = ATP C10H12N5O13P3 [cytosol] + H2O H2O [cytosol] + 2-Methoxyestrone [cytosol]
- VMH C05299te: Water [cytosol] + ATP [cytosol] + 2-Methoxyestrone [cytosol] => h [cytosol] + ADP [cytosol] + hydrogenphosphate [cytosol] + 2-Methoxyestrone [extracellular]
